RBBP6 (RB binding protein 6, ubiquitin ligase)
Homo sapiens, UbiBrowser, known E3 ligase substrates

E3 family: RING

Substrates (3):
- GRB2 (growth factor receptor bound protein 2): GRB2 K109 ubiquitination by E3 ubiquitin ligase RBBP6 releases MRE11 promoting HDR; PMID 34348893
- YBX1 (Y-box binding protein 1): RBBP6 interacts with multifunctional protein YB-1 through its RING finger domain, leading to ubiquitination and proteosomal degradation of YB-1; PMID 18851979
- ZBTB38 (zinc finger and BTB domain containing 38): PMID 22199232
